CKS1B: pathway-derived functional interactions
Reactome functional interaction network. Organism: Homo sapiens.

- CKS1B acts on [catalysis, same complex, shared input] RPS27A, UBA52, UBB, UBC.
- CKS1B is acted on by [catalysis] ADRM1, PSMA1, PSMA2, PSMA3, PSMA4, PSMA5, PSMA6, PSMA7, PSMB1, PSMB2, PSMB3, PSMB4, PSMB5, PSMB6, PSMB7, PSMC1, PSMC2, PSMC3, PSMC4, PSMC5, PSMC6, PSMD1, PSMD11, PSMD12, PSMD13, PSMD14, PSMD2, PSMD3, PSMD6, PSMD7, PSMD8, SEM1.
- CKS1B is functionally linked, without direction, to [same complex, shared input] CCNE1, CCNE2, CDK2, CDKN1A, CDKN1B, CUL1, RBL2, SKP1, SKP2.
- CKS1B is functionally linked, without direction, to [same complex] NEDD8, RBX1, UBE2D1.